Transport systems of one family in the Transporter Classification Database (Holins).

Putative holin of 92 aas and 2 TMSs.
  Example: Putative holin of Staphylococcus aureus phage P68 [Firmicute phage]
  Protein: Q859I8 - Holin - Staphylococcus phage P68 - 2 TMS

The entry described above is The Staphylococcus phage P68 Putative Holin (P68 Hol) Family (TC 1.E.38).